Delta-9 desaturase 3 (Acyl-CoA Delta-9 desaturase, Q9BH41), Acheta domesticus
============================================================

Lipid metabolism enzyme curated in SwissLipids (SLP:000000457). Curated reactions: 2.

1. 2 [Fe(II)-cytochrome b5] + 2 H(+) + hexadecanoyl-CoA + O2 => (9Z)-hexadecenoyl-CoA + 2 [Fe(III)-cytochrome b5] + 2 H2O (RHEA:36932)
2. 2 [Fe(II)-cytochrome b5] + 2 H(+) + O2 + octadecanoyl-CoA => (9Z)-octadecenoyl-CoA + 2 [Fe(III)-cytochrome b5] + 2 H2O (RHEA:19722)